Pathway figure: Combinatorial signalling by TGFB1 of the inducible activation of FAK and AKT in anoikis-resistant myofibroblasts
Paper: Combinatorial activation of FAK and AKT by transforming growth factor-β1 confers an anoikis-resistant phenotype to myofibroblasts. Jeffrey C. Horowitz, et al. Cell Signal. ;19(4):761-771. PMC1820832, F8
Possible Homo sapiens genes, matched automatically to the figure's text: AIMP2, TGFB1, TGFB2, TGFB3, SMAD3, MAPK1, MAPK3, MAPK11, MAPK12, MAPK13, MAPK14, MAPK8, MAPK9, MAPK10, CRK, GRAP2, AHSA1, POLDIP2, PTK2, AKT1, AKT2, AKT3, PIK3CA, PIK3CB, PIK3CD, PIK3CG, PIK3R3, PIK3R4, PIK3R5, PIK3R6, PIK3R1, PIK3R2

Caption: Model of combinatorial signalling by TGF-β1 of the inducible activation of FAK and AKT in anoikis-resistant myofibroblasts. TGF-β1 activates PKB/ AKT by a p38 MAPK-dependent, SMAD3 independent mechanism; while, activation of FAK is mediated via a SMAD3-dependent, p38 MAPK-independent pathway in human lung fibroblasts. The activation of these pathways occurs concurrently with the induction of myofibroblast differentiation and acquisition of an anoikis-resistant phenotype. Inducible activation of the PI3K-AKT pathway by TGF-β1 contributes to anoikis-resistance in myofibroblasts.
